MNXR201173: reaction in the MetaNetX namespace

Reaction: piperonylate (MNXM117242) + H(+) (MNXM1) + ATP (MNXM3) + NADPH (MNXM738702) = diphosphate (MNXM11) + NADP(+) (MNXM5) + AMP (MNXM728294) + piperonal (MNXM76941)
Mass and charge balanced.
Compounds:
- piperonylate (MNXM117242; chebi:180537), C8H5O4, charge -1, SMILES O=C([O-])C1=CC=C2OCOC2=C1
- H(+) (MNXM1; mnx:PROTON), H, charge 1, SMILES [H+]
- ATP (MNXM3; chebi:30616), C10H12N5O13P3, charge -4, SMILES NC1=NC=NC2=C1N=CN2[C@@H]1O[C@H](COP(=O)([O-])OP(=O)([O-])OP(=O)([O-])[O-])[C@@H](O)[C@H]1O
- NADPH (MNXM738702; chebi:57783), C21H26N7O17P3, charge -4, SMILES NC(=O)C1=CN([C@@H]2O[C@H](COP(=O)([O-])OP(=O)([O-])OC[C@H]3O[C@@H](N4C=NC5=C4N=CN=C5N)[C@H](OP(=O)([O-])[O-])[C@@H]3O)[C@@H](O)[C@H]2O)C=CC1
- diphosphate (MNXM11; chebi:33019), HO7P2, charge -3, SMILES [H]OP(=O)([O-])OP(=O)([O-])[O-]
- NADP(+) (MNXM5; chebi:58349), C21H25N7O17P3, charge -3, SMILES NC(=O)C1=CC=C[N+]([C@@H]2O[C@H](COP(=O)([O-])OP(=O)([O-])OC[C@H]3O[C@@H](N4C=NC5=C4N=CN=C5N)[C@H](OP(=O)([O-])[O-])[C@@H]3O)[C@@H](O)[C@H]2O)=C1
- AMP (MNXM728294; chebi:456215), C10H12N5O7P, charge -2, SMILES NC1=NC=NC2=C1N=CN2[C@@H]1O[C@H](COP(=O)([O-])[O-])[C@@H](O)[C@H]1O
- piperonal (MNXM76941; chebi:8240), C8H6O3, charge 0, SMILES O=CC1=CC=C2OCOC2=C1

The same reaction in each source database:
- Rhea 68876: piperonylate + NADPH + ATP + H(+) = piperonal + AMP + diphosphate + NADP(+)
